SEED subsystem: Lipoic acid metabolism

Coupled lipoate synthesis and lipoylation:

Not shown in the reaction below is the need to regenerate the 4Fe-4S cluster of Lipoyl-[acyl-carrier-protein] synthase:

Octanoyl-[acyl-carrier-protein]
|
| protein
|/
| Octanoate-[acyl-carrier-protein]-protein-N-octanoyltransferase (LipB)
|\
| acyl-carrier-protein
|
Octanoyl-protein
|
| 2 S-adenosyl methionine
|/
| Lipoate synthase (LipA)
|\
| 2 Met + 2 CH3-Ado + Fe
|
Lipoyl-protein


Alternative to first step using free octanoate:

Octanoate
|
| protein + ATP
|/
| Lipoate-protein ligase A (LplA)
|\
| ADP + Pi
|
Octanoyl-protein


Direct lipoylation:

Lipoate
|
| protein + ATP
|/
| Lipoate-protein ligase A (LplA)
|\
| ADP + Pi
|
Lipoyl-protein


Previous description of Lipoate synthase was incorrect, asserting that the synthesis occured on ACP,
instead of on the protein (error is present in UniProt).

Prevous description of LipB suggested that it transferred lipoate from ACP, rather than octanoate
from ACP.